Proliferation, dissemination and proteasome inhibitor resistance
Realization of Osteolysis, Angiogenesis, Immunosuppression, and Drug Resistance by Extracellular Vesicles: Roles of RNAs and Proteins in Their Cargoes and of Ectonucleotidases of the Immunosuppressive Adenosinergic Noncanonical Pathway in the Bone Marrow Niche of Multiple Myeloma. Takashi Watanabe. Cancers (Basel). 2021 Jun;13(12):2969. PMC8231946, F2a

Mutual transfer of different molecules contained in extracellular vesicle (EV) cargo between multiple myeloma cell-derived EVs (MM-EVs) and bone marrow mesenchymal stem cell (BM-MSC)-derived EVs (MSC-EVs). (A) MM-EVs contribute to osteoclast (OCL) precursor (OCP) migration, survival, differentiation, and osteolysis. MM-EVs also inhibit osteoblast differentiation, either directly or by stimulating BM-MSCs. PI: proteasome inhibitor; MM: multiple myeloma; lnc: long noncoding; AS: antisense; MM-EVs: multiple myeloma cell-derived extracellular vesicles; IL: interleukin; AREG: amphiregulin; MSCs: mesenchymal stem cells; RANKL: receptor activator of nuclear factor-κB ligand; MØ: macrophage; TNFα: tumor necrosis factor-α; OCP: osteoclast precursors; CXCR4: C-X-C chemokine receptor type 4; DKK-1: Dickkopf-1; OPG: osteoprotegerin; TRAP: tartrate-resistant acid phosphatase; BCLXL: B-cell lymphoma-extra large; p-AKT: phosphorylated protein kinase B; CTSK: cathepsin K; MMP-9: matrix metalloprotease-9; OCL: osteoclast. (B) Interaction between myeloma cells and their microenvironment through EVs containing PIWI-interacting RNAs (piRNAs), long noncoding RNAs (lncRNAs), and proteins, contributing to angiogenesis, MDSC proliferation, and cancer-associated fibroblast (CAF) transformation of MSCs. VEGF: vascular endothelial growth factor; IL: ICAM-1: interleukin; intercellular adhesion molecule-1; ECs: endothelial cells; piRNA: P-Element induced wimpy testis (PIWI)-interacting RNA; miR: microRNA; MM: multiple myeloma; CCL2: C-C motif chemokine 2; p-FAK, phospho-focal adhesion kinase; CAF: cancer associated fibroblast; MSC-EVs: mesenchymal stromal cell-derived extracellular vesicles; PSMA3: proteasome 20S subunit alpha 3; MSCs: mesenchymal stem cells; MDSCs; myeloid-derived suppressor cells; MM-EVs: multiple myeloma-derived extracellular vesicles; iNOS: inducible nitric oxidase synthase; TRAP: tartrate-resistant acid phosphatase; OCL: osteoclast.

Text mining of the figure suggests these Homo sapiens genes: TNF, CXCR4, FLT3, ITGAM, CD38, DKK1, ACP5, CD40LG, TRAF2, TRRAP, TDRD7, SCYL1, AREG, CXCL8, TNFSF11, AKT1, AKT2, AKT3, BTF3P11, TNFRSF11B, CXCL10, CXCL11, CXCL12, CXCL13, CXCL14, CXCL9, PF4, CXCL1, CXCL2, CXCL3, CXCL5, CXCL6, PPBP
